Curated chemical-gene interactions, Comparative Toxicogenomics Database
Organism: Rattus norvegicus

Interactions in context:
- the compound binds to and results in decreased activity of ADRA2A protein (PMID 8397342)
- [the compound binds to and results in decreased activity of ADRA2A protein] inhibits the reaction [Xylazine inhibits the reaction [Potassium results in increased secretion of Norepinephrine]] (PMID 11312645)
- [the compound binds to and results in decreased activity of ADRA2A protein] which results in decreased susceptibility to Oxcarbazepine (PMID 17959985)
- the compound inhibits the reaction [Clonidine inhibits the reaction [Zymosan results in increased expression of IFNG protein]] (PMID 16192389)
- the compound inhibits the reaction [Clonidine inhibits the reaction [Zymosan results in increased expression of IL1A protein]] (PMID 16192389)
- the compound inhibits the reaction [Clonidine inhibits the reaction [Zymosan results in increased expression of IL1B protein]] (PMID 16192389)
- the compound inhibits the reaction [Clonidine inhibits the reaction [Zymosan results in increased expression of IL2 protein]] (PMID 16192389)
- the compound inhibits the reaction [Clonidine inhibits the reaction [Zymosan results in increased expression of TNF protein]] (PMID 16192389)

Compound: BRL 44408 (MeSH C072125)
